PHOSPHO-CHEY (cpd29496) in ModelSEED biochemistry

Formed in:
- CHEY-MONOMER + MONOMER0-4206 <=> PHOSPHO-CHEY + PROTEIN-CHEA (rxn28777)
Consumed in:
- H2O + PHOSPHO-CHEY <=> Phosphate + CHEY-MONOMER (rxn27763)